FGF21
Organism: Homo sapiens
Protein name: Fibroblast growth factor 21

Receptors in cell-cell communication lists:
1. FGFR4 (Fibroblast growth factor receptor 4): listed by Baccin 2019 (via LIANA), CellCall (via LIANA), CellTalkDB, Cellinker (via LIANA), ConnectomeDB2025, LIANA consensus, LRdb, NicheNet v1, NicheNet v2, OmniPath ligrecextra, Ramilowski 2015, connectomeDB2020, iTALK; secreted ligand; literature supported; predicted; stimulation; growth factor; PMID 22442730, 16597617
2. FGFR1 (Fibroblast growth factor receptor 1): listed by CellCall (via LIANA), CellChatDB (via LIANA), CellChatDB v2, CellTalkDB, Cellinker (via LIANA), ConnectomeDB2025, ICELLNET v2, LIANA consensus, LRdb, NicheNet v1, NicheNet v2, OmniPath ligrecextra; FGF signalling; secreted signaling; Growth factor: FGF family; predicted; stimulation; PMID 4393358, 25772309, 16597617, 22442730
3. FGFR3 (Fibroblast growth factor receptor 3): listed by CellCall (via LIANA), CellChatDB (via LIANA), CellChatDB v2, CellTalkDB, Cellinker (via LIANA), ConnectomeDB2025, ICELLNET v2, LIANA consensus, LRdb, NicheNet v2, OmniPath ligrecextra; FGF signalling; secreted signaling; Growth factor: FGF family; stimulation; PMID 4393358, 25772309, 16597617
4. FGFR2 (Fibroblast growth factor receptor 2): listed by CellCall (via LIANA), CellTalkDB, ConnectomeDB2025, LIANA consensus, LRdb, NicheNet v2, OmniPath ligrecextra, Ramilowski 2015, iTALK; putative; stimulation; growth factor; PMID 16597617
5. KLB (Beta-klotho): listed by CellTalkDB, ConnectomeDB2025, LIANA consensus, NicheNet v2; inferred from the human pair; PMID 22442730
6. CD36 (Platelet glycoprotein 4): listed by NicheNet v1; predicted
7. CDH7 (Cadherin-7): listed by NicheNet v1; predicted
8. FGFR4+KLB: listed by CellPhoneDB v5; Signaling by Fibroblast growth factor; ligand-receptor; PMID 25772309